OptFlux repository model AraGEM: genome-scale metabolic model of Arabidopsis thaliana

The model has 1601 reactions, 1769 metabolites and 1404 genes. Metabolites by compartment: cytosol 1480, plastid 106, peroxisome 58, mitochondrion 54, biomass 47, external 18, vacuole 5, accumulation 1.

Subsystems (reactions, genes):
- Purine metabolism: 101, 146
- Pyrimidine metabolism: 74, 26
- Fatty acid biosynthesis: 72, 22
- Biosynthesis of steroids: 54, 115
- Flavonoid biosynthesis: 47, 18
- Carbon fixation: 44, 71
- Starch and sucrose metabolism: 42, 100
- Fatty acid metabolism: 35, 28
- Glycolysis / Gluconeogenesis: 33, 60
- Pyruvate metabolism: 33, 57
- Valine, leucine and isoleucine degradation: 32, 31
- Glycine, serine and threonine metabolism: 30, 40
- Glutamate metabolism: 29, 31
- Pentose phosphate pathway: 29, 41
- Glycerophospholipid metabolism: 28, 23
- Polyunsaturated fatty acid biosynthesis: 28, 18
- Arginine and proline metabolism: 27, 29
- Porphyrin and chlorophyll metabolism: 25, 24
- Nitrogen metabolism: 23, 34
- Galactose metabolism: 23, 25
- Urea cycle and metabolism of amino groups: 22, 18
- Citrate cycle (TCA cycle): 22, 33
- Methionine metabolism: 21, 27
- N-Glycan biosynthesis: 21, 43
- Aminoacyl-tRNA biosynthesis: 21, 31
- Alanine and aspartate metabolism: 20, 34
- Tryptophan metabolism: 20, 43
- Fructose and mannose metabolism: 20, 54
- Diterpenoid biosynthesis: 20, 11
- Glyoxylate and dicarboxylate metabolism: 19, 25
- Metabolism of xenobiotics by cytochrome P450: 19, 17
- pathway not found: 19, 44
- alpha-Linolenic acid metabolism: 19, 20
- Butanoate metabolism: 18, 33
- Valine, leucine and isoleucine biosynthesis: 18, 29
- Phenylalanine, tyrosine and tryptophan biosynthesis: 18, 33
- Tyrosine metabolism: 18, 24
- Folate biosynthesis: 18, 27
- Stilbene, coumarine and lignin biosynthesis: 18, 157
- Carotenoid biosynthesis - General: 17, 6
- Glutathione metabolism: 16, 33
- One carbon pool by folate: 16, 17
- Brassinosteroid biosynthesis: 16, 6
- Propanoate metabolism: 15, 22
- Histidine metabolism: 15, 24
- Ubiquinone biosynthesis: 15, 73
- Ascorbate and aldarate metabolism: 14, 20
- Lysine degradation: 14, 18
- Lysine biosynthesis: 14, 12
- Glycerolipid metabolism: 14, 36
- Selenoamino acid metabolism: 14, 29
- Phosphatidylinositol signaling system: 13, 24
- Pantothenate and CoA biosynthesis: 12, 7
- Aminosugars metabolism: 12, 14
- Nucleotide sugars metabolism: 12, 20
- Cysteine metabolism: 12, 20
- Inositol phosphate metabolism: 12, 25
- Nicotinate and nicotinamide metabolism: 11, 67
- beta-Alanine metabolism: 11, 15
- Benzoate degradation via CoA ligation: 11, 18
- Reductive carboxylate cycle (CO2 fixation): 11, 26
- Cyanoamino acid metabolism: 11, 21
- Limonene and pinene degradation: 11, 86
- Pentose and glucuronate interconversions: 10, 32
- Riboflavin metabolism: 9, 8
- Terpenoid biosynthesis: 9, 17
- Sphingolipid metabolism: 9, 78
- Phenylpropanoid biosynthesis: 9, 73
- Cofactors and Vitamins Pool: 8, 0
- Sulfur metabolism: 8, 7
- Thiamine metabolism: 8, 5
- Phenylalanine metabolism: 7, 81
- Biotin metabolism: 7, 6
- Bile acid biosynthesis: 7, 12
- Glycosphingolipid biosynthesis - neo-lactoseries: 7, 22
- 1- and 2-Methylnaphthalene degradation: 7, 10
- Coumarine and phenylpropanoid biosynthesis (Lignin subunit: 7, 12
- Beta oxidation: 7, 2
- Zeatin biosynthesis: 7, 14
- Synthesis and degradation of ketone bodies: 6, 6
- Methane metabolism: 6, 80
- Alkaloid biosynthesis II: 6, 21
- Streptomycin biosynthesis: 6, 10
- Lipopolysaccharide biosynthesis: 6, 3
- Peptidoglycan biosynthesis: 6, 5
- Phosphate transporter/Dicarboxylate translocator: 5, 2
- Vitamin B6 metabolism: 5, 5
- Benzoate degradation via hydroxylation: 5, 2
- Fluorene degradation: 5, 74
- Androgen and estrogen metabolism: 5, 12
- Arachidonic acid metabolism: 5, 9
- Ether lipid metabolism New!: 5, 10
- Naphthalene and anthracene degradation: 5, 64
- Caffeine metabolism: 5, 2
- Oxigen transport: 4, 0
- Styrene degradation: 4, 4
- gamma-Hexachlorocyclohexane degradation: 4, 74
- Aminophosphonate metabolism: 4, 12
- 1,1,1-Trichloro-2,2-bis(4-chlorophenyl)ethane (DDT) degradation: 4, 6
- Lipoic acid metabolism: 4, 4
- Glycosaminoglycan degradation: 4, 5
- NH3 transport: 3, 2
- Citrate transporter: 3, 1
- Oxaloacetate transporter: 3, 0
- ATP transporter: 3, 1
- Proton transporter: 3, 0
- Inositol metabolism: 3, 2
- Alkaloid biosynthesis I: 3, 0
- Taurine and hypotaurine metabolism: 3, 1
- Monoterpenoid biosynthesis: 3, 2
- C21-Steroid hormone metabolism: 3, 1
- Glycosylphosphatidylinositol(GPI)-anchor biosynthesis: 3, 22
- Glycosphingolipid biosynthesis - globoseries: 3, 4
- coniferyl alcohol)): 3, 3
- Retinol metabolism: 3, 8
- Geraniol degradation: 3, 5
- Fluorobenzoate degradation: 3, 3
- H2O transport: 2, 1
- Maltose transporter: 2, 1
- Pyruvate transporter: 2, 0
- Malate transporter/Dicarboxylate translocator: 2, 2
- Glutamate transporter: 2, 1
- Serine transporter: 2, 0
- ADP transporter: 2, 0
- AMP transporter: 2, 0
- CoA: 2, 0
- H2O transporter: 2, 0
- Glutamine transporter: 2, 0
- Succinate transporter: 2, 0
- L-Ornithine transporter: 2, 0
- L-Citrulline transporter: 2, 0
- Malate transporter: 2, 2
- Sulfate transporter: 2, 0
- Glycolate transporter: 2, 0
- alpha-ketoglutarate translocator: 2, 1
- Glycerate transport: 2, 0
- (Transmembrane) Ascorbate and aldarate metabolism: 2, 2
- Phenylalanine, tyrosine and tryptophan biosynthesis (phenylalanine): 2, 0
- Indole and ipecac alkaloid biosynthesis: 2, 6
- Ethylbenzene degradation: 2, 6
- Nitrobenzene degradation: 2, 12
- Glycosphingolipid biosynthesis - ganglioseries: 2, 4
- Glycosphingolipid biosynthesis - lactoseries: 2, 1
- Caprolactam degradation: 2, 7
- Glycolysis: 2, 6
- Gluconeogenesis: 2, 0
- Valine, leucine and isoleucine biosynthesis (""""leucine""""): 2, 2
- Non enzymatic reaction: 2, 1
- Sinapyl alcohol)): 2, 2
- Glucose isomeres: 2, 0
- Oxidative phosphorilation (overall in mitochondria): 2, 0
- Ferredoxin transhydrogenase: 2, 5
- Anthocyanin biosynthesis: 2, 1
- Glucose drain: 1, 0
- Sucrose drain: 1, 0
- Cellulose drain: 1, 0
- Starch drain: 1, 0
- Xylose drain (Hemicellulose): 1, 0
- Glutamate drain: 1, 0
- Alanine drain: 1, 0
- Aspartate drain: 1, 0
- Glycine drain: 1, 0
- Serine drain: 1, 0
- Threonine drain: 1, 0
- Mehionine drain: 1, 0
- Cysteine drain: 1, 0
- Valine drain: 1, 0
- Leucine drain: 1, 0
- Isoleucine drain: 1, 0
- Glutamine drain: 1, 0
- Arginine drain: 1, 0
- Proline drain: 1, 0
- Lysine drain: 1, 0
- Histidine drain: 1, 0
- Phenylalanine drain: 1, 0
- Tyrosine drain: 1, 0
- Tryptophan drain: 1, 0
- Asparagine drain: 1, 0
- 4-Coumaryl alcohol drain: 1, 0
- Coniferyl alcohol drain: 1, 0
- Sinapyl alcohol drain: 1, 0
- Fructose drain: 1, 0
- FA biomass drain: 1, 0
- dATP drain: 1, 0
- dGTP drain: 1, 0
- dCTP drain: 1, 0
- dTTP drain: 1, 0
- ATP drain: 1, 0
- GTP drain: 1, 0
- CTP drain: 1, 0
- UTP drain: 1, 0
- Biomass synthesis (Leaf): 1, 0
- CO2 transport: 1, 0
- Nitrate assimilation (NO3): 1, 1
- Glutamate transport: 1, 0
- Glutamine transport: 1, 0
- Aspartate transport: 1, 0
- Alanine transport: 1, 0
- Serine transport: 1, 0
- H2S transport: 1, 0
- Sulfate transporter (SO4)-2: 1, 2
- Glucose transport: 1, 1
- Fructose transport: 1, 0
- photons: 1, 0
- Sucrose exported: 1, 1
- Phosphate transport: 1, 0
- Aspartate transporter: 1, 0
- alpha-ketoglutarate transporters: 1, 1
- Glycine transporter: 1, 0
- CO2 transporter: 1, 0
- Acetate transporter: 1, 0
- ThPP transporter: 1, 0
- Glucose translocator: 1, 0
- CO2 fixation: 1, 0
- phosphoenolpyruvate transporter: 1, 1
- 2-phosphoglycerate transporter: 1, 1
- alpha-D-Glucose 6-phosphate transporter: 1, 4
- Triose phosphate translocator (G3P): 1, 1
- Triose phosphate trasnlocator (glyceroneP): 1, 1
- Triose phosphate translocator (3-phosphoglycerate): 1, 1
- Nitrite transporter: 1, 0
- Fatty accid in plastid: 1, 0
- Nitrate transporter: 1, 1
- Sucrose transporter: 1, 1
- Glycine transport: 1, 0
- Glutamate translocator: 1, 0
- Fatty acid transporter(for beta oxidation): 1, 1
- Isocitrate transporter: 1, 0
- Phenylalanine, tyrosine and tryptophan biosynthesis Phenylalanine, tyrosine and tryptophan biosynthesis: 1, 7
- Novobiocin biosynthesis: 1, 0
- Reactions with no subsystem: 1, 1
- Phenylalanine, tyrosine and tryptophan biosynthesis Phenylalanine, tyrosine and tryptophan biosynthesis (phenylalanine): 1, 3
- Pyrophosphate hydrolysis: 1, 6
- Valine, leucine and isoleucine biosynthesis (""""leucine): 1, 0
- Nitrogen metabolism (precursor for arginine): 1, 0
- Phenylalanine, tyrosine and tryptophan biosynthesis (triptophan): 1, 0
- Phenylalanine, tyrosine and tryptophan biosynthesis (tyrosine): 1, 3
- One carbon pool by folate (histidine): 1, 1
- Purine metabolism (histidine): 1, 1
- 4comaryl alcohol)): 1, 2
- Sinapyl alcohol)) Phenylpropanoid biosynthesis: 1, 9
- ATP and NADPH generate from light (overall reaction in chloroplast): 1, 0
- TCA cycle: 1, 4
- Catalase/peroxidase: 1, 3
- Glycine, serine and threonine metabolism, photorespiration: 1, 0
- Glyoxylate and dicarboxylate metabolism, photorespiration: 1, 0
- Ascorbate and alderate metabolism: 1, 0
- Ether lipid metabolism: 1, 0
- 1,4-Dichlorobenzene degradation: 1, 1